Pathway: protein lipoylation via exogenous pathway
Organism: Salmonella arizonae (strain ATCC BAA-731 / CDC346-86 / RSK2980)

Class: Protein modification

Sub-pathway: protein N(6)-(lipoyl)lysine from lipoate
Step 1 of 2: Lipoate-protein ligase A, gene lplA (SARI_03007), UniProt A9MRA3, EC 6.3.1.20
  L-lysyl-[lipoyl-carrier protein] + (R)-lipoate + ATP = N(6)-[(R)-lipoyl]-L-lysyl-[lipoyl-carrier protein] + AMP + diphosphate + H(+) [RHEA:49288]
  Location: Cytoplasm
  Function: Catalyzes both the ATP-dependent activation of exogenously supplied lipoate to lipoyl-AMP and the transfer of the activated lipoyl onto the lipoyl domains of lipoate-dependent enzymes.
  Evidence for the pathway: by sequence model
Step 2 of 2: Lipoate-protein ligase A, gene lplA (SARI_03007), UniProt A9MRA3, EC 6.3.1.20
  L-lysyl-[lipoyl-carrier protein] + (R)-lipoate + ATP = N(6)-[(R)-lipoyl]-L-lysyl-[lipoyl-carrier protein] + AMP + diphosphate + H(+) [RHEA:49288]
  Location: Cytoplasm
  Function: Catalyzes both the ATP-dependent activation of exogenously supplied lipoate to lipoyl-AMP and the transfer of the activated lipoyl onto the lipoyl domains of lipoate-dependent enzymes.
  Evidence for the pathway: by sequence model
